Reaction: N-acetyl-alpha-D-galactosamine 1-phosphate [side 1] + H(+) [side 1] + ADP [side 1] + phosphate [side 1] = N-acetyl-alpha-D-galactosamine 1-phosphate [side 2] + ATP [side 1] + H2O [side 1]
Mass and charge balanced. Transport between compartments.
Compounds:
- N-acetyl-alpha-D-galactosamine 1-phosphate (MNXM1105799; chebi:61970), C8H14NO9P, charge -2, SMILES CC(=O)N[C@H]1[C@@H](OP(=O)([O-])[O-])O[C@H](CO)[C@H](O)[C@@H]1O
- H(+) (MNXM1; mnx:PROTON), H, charge 1, SMILES [H+]
- ADP (MNXM40333; chebi:456216), C10H12N5O10P2, charge -3, SMILES NC1=NC=NC2=C1N=CN2[C@@H]1O[C@H](COP(=O)([O-])OP(=O)([O-])[O-])[C@@H](O)[C@H]1O
- phosphate (MNXM9; chebi:43474), HO4P, charge -2, SMILES [H]OP(=O)([O-])[O-]
- ATP (MNXM3; chebi:30616), C10H12N5O13P3, charge -4, SMILES NC1=NC=NC2=C1N=CN2[C@@H]1O[C@H](COP(=O)([O-])OP(=O)([O-])OP(=O)([O-])[O-])[C@@H](O)[C@H]1O
- H2O (WATER; mnx:WATER), H2O, charge 0, SMILES [H]O[H]

The same reaction in each source database:
- ModelSEED: H2O [inside] + ATP [inside] + N-Acetyl-D-galactosamine 1-phosphate [outside] = ADP [inside] + Phosphate [inside] + H+ [inside] + N-Acetyl-D-galactosamine 1-phosphate [inside]

Names: monosaccharide-transporting ATPase; 3.6.3.17-RXN.ce.metaexp.CPD-7246_CPD-7246; ATP phosphohydrolase (monosaccharide-importing)
EC numbers: 3.6.3.17 (Transferred entry: 7.5.2.8)
Source identifiers: ModelSEED rxn18423
MetaNetX MNXR174745
